MNXR174934: oligopeptide-transporting ATPase

Reaction: H(+) (MNXM1) [side 1] + ADP (MNXM40333) [side 1] + Tenuecyclamide B (MNXM83590) [side 1] + phosphate (MNXM9) [side 1] = ATP (MNXM3) [side 1] + Tenuecyclamide B (MNXM83590) [side 2] + H2O (WATER) [side 1]
Mass and charge balanced. Transport between compartments.
EC numbers: 3.6.3.23 (Transferred entry: 7.4.2.6)

The same reaction in each source database:
- ModelSEED rxn18621 (oligopeptide-transporting ATPase; 3.6.3.23-RXN.ce.metaexp.CPD-10401_CPD-10401; ATP phosphohydrolase (oligopeptide-importing); oligopeptide permease): H2O [inside] + ATP [inside] + tenuecyclamide A [outside] = ADP [inside] + Phosphate [inside] + H+ [inside] + tenuecyclamide A [inside]
